PSMB4
Organism: Homo sapiens

Complexes listed under this subunit:
1. SMAD1-OAZ-HsN3 complex: PSMB4, OAZ1, SMAD1 [CORUM, Compleat; PMID 12097147]